Curated chemical-gene interactions, Comparative Toxicogenomics Database
Organism: Homo sapiens

The compound results in decreased expression of mRNA:
- MIR140, MIRLET7E (PMID 37115053)

The compound results in increased expression of mRNA:
- MIR214 (PMID 37115053)

Effects on cell and tissue processes:
- the compound results in increased maternal process involved in female pregnancy (PMID 37115053)

Compound: erzhi tiangui (MeSH C533485)
